EC 1.1.1.1: alcohol dehydrogenase (BRENDA) (part 32 of 39)

Molecular weight (continued):
- 42000 Da (2 * 42000, enzyme form ADH-2 and ADH-3, SDS-PAGE); Coturnix coturnix [Nussrallah 1989]
- 42000 Da (3 * 42000, ADH I, SDS-PAGE); Acetobacter pasteurianus [Chinnawirotpisan 2003]
- 42000 Da (4 * 42000, SDS-PAGE); Sporotrichum pulverulentum [Rudge 1986]
- 42000 Da (fusion protein, bet-AshD); Pyrococcus furiosus [Abdallah 2018]
- 42000 Da (x * 42000, SDS-PAGE); Homo sapiens [Ditlow 1984]
- 43000 Da (10 * 43000, SDS-PAGE); Megalodesulfovibrio gigas [Hensgens 1993]
- 43000 Da (2 * 43000, ADH-1, SDS-PAGE); Rattus norvegicus [Julia 1987]
- 43000 Da (2 * 43000, SDS-PAGE); Thermomicrobium roseum [Yoon 2002]
- 43000 Da (2 * 43000, isoenzyme A2, SDS-PAGE); Mus musculus [Algar 1983]
- 45000 Da (2 * 45000, SDS-PAGE); Hordeum vulgare [Mayne 1985]
- 45000 Da (4 * 45000, SDS-PAGE); Candida sp. (in: Saccharomycetales) [Yabe 1992]
- 45000 Da (gel filtration); Methylorubrum extorquens [Koutsompogeras 2006]
- 46000 Da (2 * 46000, SDS-PAGE); Oryza sativa [Tong 1988]
- 47000 Da (2 * 47000, isoenzyme C2, SDS-PAGE); Mus musculus [Algar 1983]
- 48000 Da (4 * 48000, SDS-PAGE); Kluyveromyces marxianus [Liang 2014]
- 48600 Da (2 * 48600, alcohol dehydrogenase domain, SDS-PAGE. Unlike the native ADHE, the alcohol dehydrogenase domain alone does not assemble into spirosome structures); Parageobacillus thermoglucosidasius [Extance 2013]
- 49000 Da (4 * 49000, SDS-PAGE); Kluyveromyces marxianus [Liang 2014]
- 54600 Da (gel filtration); Drosophila virilis [Juan 1981]
- 55600 Da (gel filtration); Drosophila melanogaster [Juan 1981]
- 56000 Da (gel filtration); Scaptodrosophila lebanonensis [Winberg 1986]
- 56700 Da (deduced from amino acid sequence); Pseudomonas putida [Tasaki 2006]
- 57000 Da (SDS-PAGE); Pseudomonas putida [Tasaki 2006]
- 57600 Da (gel filtration); Drosophila simulans [Juan 1981]
- 58000 Da (2 * 58000, SDS-PAGE); Triticum turgidum, Triticum monococcum [Langston 1980, Langston 1979]
- 58000 Da (gel filtration); Devosia riboflavina [Kizaki 2008]
- 59900 Da (gel filtration); [Candida] maris [Kawano 2011]
- 60000-80000 Da (gel filtration); Saccharomyces cerevisiae [Drewke 1988]
- 65000 Da (gel filtration); Sulfolobus acidocaldarius [Pennacchio 2010a]
- 66000 Da (recombinant enzyme expressed from Hansenula polymorpha, gel filtration); Rhodococcus ruber [Giersberg 2012]
- 67000 Da (enzyme form ADH-II, glycerol density gradient centrifugation); Zymomonas mobilis [Wills 1981]
- 68000 Da (gel filtration); Petroselinum crispum [Liang 1990]
- 70000 Da (ADH II, grl filtration); Acetobacter pasteurianus [Chinnawirotpisan 2003]
- 70000 Da (gel filtration); Zea mays [Lai 1982]
- 70000 Da (gel filtration, sucrose density gradient centrifugation); Saccharolobus solfataricus [Rella 1987]
- 70000-80000 Da (gel filtration); Arabidopsis thaliana [Cheng 2013]
- 72000 Da (gel filtration); Oryctolagus cuniculus [Hoshino 1985]
- 72000 Da (recombinant enzyme expressed from Arxula adeninivorans and Saccharomyces cerevisiae, gel filtration); Rhodococcus ruber [Giersberg 2012]
- 74000 Da (gel filtration sedimentation equilibrium centrifugation); Glycine max [Tihanyi 1989]
- 74000 Da (gel filtration, sucrose density gradient centrifugation); Saccharolobus solfataricus [Ammendola 1992]
- 74000 Da (recombinant His-tagged enzyme, gel filtration); Oenococcus oeni [Elleuche 2013]
- 74500 Da (gel filtration); Oryctolagus cuniculus [Keung 1989b]
- 76000 Da (gel filtration); Pyrobaculum calidifontis [Ashraf 2017a]
- 76000-77000 Da (equilibrium sedimentation); Macaca mulatta [Dafeldecker 1981b]
- 77330 Da (equilibrium sedimentation); Saimiri sciureus [Dafeldecker 1981a]
- 78000 Da (ultracentrifugation under non-denaturing conditions); Homo sapiens [Bosron 1979]
- 78000-85000 Da (amino acid analysis, ultracentrifugation); Homo sapiens [Bosron 1977]
- 79000 Da (isoenzyme B2, gel filtration); Mus musculus [Algar 1983]
- 79000-84000 Da (ultracentrifugal analysis); Homo sapiens [Pares 1981]
- 80000 Da (enzyme form ADHI, gel filtration); Zymomonas mobilis [Kinoshita 1985]
- 80000 Da (gel filtration); Mesocricetus auratus, Rattus norvegicus, Oncorhynchus mykiss [Keung 1988, Julia 1987, Bauermeister 1978, Keung 1996]
- 81500 Da (gel filtration); Corynebacterium glutamicum R [Kotrbova-Kozak 2007]
- 82700 Da (equilibrium sedimentation); Homo sapiens [Wagner 1984]
- 82750 Da (enzyme form ADH-3, equilibrium sedimentation); Coturnix coturnix [Nussrallah 1989]
- 83000 Da (isoenzyme A2, gel filtration); Mus musculus [Algar 1983]
- 85000 Da (isoenzyme C2, gel filtration); Mus musculus [Algar 1983]
- 85000 Da (x * 85000, SDS-PAGE); Polytomella sp. Pringsheim 198.80 [Atteia 2003]
- 86000 Da; Oryza sativa [Tong 1988]
- 86000 Da (alcohol dehydrogenase domain, gel filtration); Parageobacillus thermoglucosidasius [Extance 2013]
- 88000 Da; Polytomella sp. Pringsheim 198.80 [Atteia 2003]
- 88000 Da (approximately, gel filtration); Thermomicrobium roseum [Yoon 2002]
- 89000-91000 Da (gel filtration); Hordeum vulgare [Mayne 1985]
- 91480 Da (calculated from sequence); Polytomella sp. Pringsheim 198.80 [Atteia 2003]
- 94000 Da (gel filtration); Chlamydomonas moewusii [Grondal 1983]
- 95000 Da (enzyme form ADHII, gel filtration); Zymomonas mobilis [Kinoshita 1985]
- 96000 Da (4 * 96000, SDS-PAGE); Citrobacter sp. [Tsuji 2016a]
- 96000 Da (x * 96000, SDS-PAGE); Entamoeba histolytica [Avila 2002]
- 96000 Da (x * 96000, wild-type, SDS-PAGE); Parageobacillus thermoglucosidasius [Extance 2013]
- 99000 Da (alcohol dehydrogenase domain, dynamic light-scattering); Parageobacillus thermoglucosidasius [Extance 2013]

pH optimum:
- enzyme is strongly pH-dependent; Mus musculus [Stroemberg 2004]
- pH dependence of the reaction mechanism and enzyme-substrate interaction, overview; Scaptodrosophila lebanonensis [Koumanov 2003]
- 10; Zea mays, Homo sapiens, Thermomicrobium roseum [Lai 1982, Yin 1990, Yoon 2002]
- 10 (alcohol oxidation reaction); Sulfolobus acidocaldarius [Pennacchio 2013a]
- 10 (assay at); Pyrococcus furiosus [Kube 2006]
- 10 (enzyme form ADH-II, oxidation of ethanol); Zymomonas mobilis [Wills 1981, Kinoshita 1985]
- 10 (glycineNaOH buffer, highest activity for oxidation of ethanol); Pyrobaculum calidifontis [Ashraf 2017a]
- 10 (optimally active with 1-butanol at pH 10.0 with 4 M KCl); Haloferax volcanii [Timpson 2012]
- 10 (standard assay at); Homo sapiens [Stroemberg 2002]
- 10-10.5 (and a second optimum at pH 10.0-10.5, ADH Indianapolis form 2 and 3); Homo sapiens [Bosron 1980]
- 10.4; Homo sapiens [Ditlow 1984]
- 10.4 (oxidation of 2-phenylethanol); Brevibacterium sp. [Hirano 2005]
- 10.5; Homo sapiens, Rattus norvegicus, Arabidopsis thaliana [Herrera 1983, Cheng 2013]
- 10.5 (assay at); Mus musculus [Martras 2004b]
- 10.5 (isoenzyme beta1,beta1); Homo sapiens [Burnell 1989]
- 10.5 (isozyme ADH1B1, ADH4, assay at); Homo sapiens [Martras 2004b]
- 10.5 (oxidation of 1-hexanol); Sulfurisphaera tokodaii [Yanai 2009]
- 10.5 (oxidation of 2-pentanol); Aeropyrum pernix [Hirakawa 2004]
- 10.5 (oxidation of ethanol); Ctenopharyngodon idella [Fong 1991]
- 10.6 (and a second optimum at pH 8.2, oxidation of ethanol, pyrazole-sensitive enzyme); Saimiri sciureus [Dafeldecker 1981a]
- 10.6 (pyrazole-sensitive enzyme); Macaca mulatta [Dafeldecker 1981b]
- 10.7 (oxidation of ethanol, isoenzyme 2, 3 and 4); Rattus norvegicus [Julia 1987]
- 10.8; Homo sapiens [Woronick 1975]
- 10.8 (and a second lower maximum at pH 7.5); Oryctolagus cuniculus [Hoshino 1985]
- 11 (ethanol oxidation, enzyme form ADH-2 and ADH-3); Coturnix coturnix [Nussrallah 1989]
- 11 (optimally active with ethanol and 1-propanol at pH 11.0 with 3 M KCl); Haloferax volcanii [Timpson 2012]
- 11 (oxidation of ethanol, pyrazole-insensitive enzyme); Saimiri sciureus [Dafeldecker 1981a]
- 11 (oxidation of octanol); Rattus norvegicus [Julia 1987]
- 11.2 (oxidation of ethanol, pyrazole-sensitive enzyme form); Macaca mulatta [Dafeldecker 1981b]
- 3 (reduction of aldehydes); Thermococcus kodakarensis [Wu 2013]
- 3.8 (-4.3); Neurospora crassa [Blacklock 1993]
- 4.5; Candida parapsilosis [Nie 2007]
- 4.5 (reduction of acetaldehyde, enzyme form ADH I); Zymomonas mobilis [Kinoshita 1985]
- 5; Thermoplasma acidophilum, Acetobacter aceti, Saccharomyces cerevisiae [Marino-Marmolejo 2009, Shah 2018, Ouyang 2021]
- 5 (ketone reduction reaction); Sulfolobus acidocaldarius [Pennacchio 2013a]
- 5.1 (reduction of ketones); Sulfolobus acidocaldarius [Pennacchio 2010a]
- 5.1 (reduction reaction); Sulfolobus acidocaldarius [Pennacchio 2010a]
- 5.5 (assay at); Sulfolobus acidocaldarius [Pennacchio 2010a]
- 5.5 (assay at, reverse reaction, ADH I); Acetobacter pasteurianus [Chinnawirotpisan 2003]
- 5.5-6 (reduction reaction); [Candida] maris [Kawano 2011]
- 5.6-6.5 (oxidation of ethanol); Sporotrichum pulverulentum [Rudge 1986]
- 5.7; Devosia riboflavina [Kizaki 2008]
- 5.7 (reduction of acetaldehyde); Petroselinum crispum [Liang 1990]
- 5.9; Acinetobacter calcoaceticus [Sit 1990]
- 5.9 (acetaldehyde reduction, isoenzyme beta1,beta1); Homo sapiens [Yin 1984]
- 6; Methylorubrum extorquens [Koutsompogeras 2006]
- 6 (aldehyde reduction); Ogataea angusta [Suwannarangsee 2012]
- 6 (assay at, reverse reaction, ADH II); Acetobacter pasteurianus [Chinnawirotpisan 2003]
- 6 (reduction of acetaldehyde); Flavobacterium frigidimaris, Geobacillus stearothermophilus [Kazuoka 2007, Guagliardi 1996]
- 6 (reduction of aldehyde); Haloferax volcanii [Timpson 2012]
- 6 (reduction of phenylacetaldehyde); Brevibacterium sp. [Hirano 2005]
- 6 (reduction reaction); Carboxydothermus hydrogenoformans [Zhou 2013]
- 6 (reductive reaction); Leifsonia sp. [Inoue 2005]
- 6 (reductive reaction, all recombinant enzymes); Rhodococcus ruber [Giersberg 2012]
- 6 (sodium phosphate buffer, highest activity for reduction of acetaldehyde); Pyrobaculum calidifontis [Ashraf 2017a]
- 6 (the optimal pH for reduction is at a pH of 6.0); Thermus sp. [Hoellrigl 2008]
- 6-7 (reduction of N-benzyl-3-pyrrolidinone); Magnusiomyces capitatus [Yamada-Onodera 2007]
- 6.1 (assay at, reduction of 3-hydroxy-2-butanone); Pyrococcus furiosus [Campbell 2010]
- 6.1 (reduction of ketones); Pyrococcus furiosus [Machielsen 2006]
- 6.5; Citrobacter sp. [Tsuji 2016a]
- 6.5 (assay at); Pyrococcus furiosus [Zhu 2006]
- 6.5 (carbonyl reduction); Thermotoga maritima [Willies 2010]
- 6.5 (reduction); Rhodococcus ruber [Kosjek 2004]
- 6.5 (reduction of acetaldehyde); Oryza sativa [Tong 1988]
- 6.5 (reduction of acetaldehyde, enzyme form ADH II); Zymomonas mobilis [Kinoshita 1985]
- 6.5 (reduction of crotonaldehyde); Yokenella sp. [Ying 2014]
- 6.5 (reduction of glycolaldehyde, furfural, formaldehyde, butyraldehyde, and propionaldehyde); Saccharomyces cerevisiae [Wang 2017]
- 6.5 (reduction of octanal); Coturnix coturnix [Nussrallah 1989]
- 6.5-7 (assay at); Chlamydomonas reinhardtii [Van Lis 2017]
- 6.7; Rhodococcus erythropolis [Kragl 1996]
- 6.7 (reduction of acetaldehyde); Glycine max [Tihanyi 1989]
- 6.7-7 (oxidation of ethanol); Flavobacterium frigidimaris [Kazuoka 2007]
- 6.7-7.3 (reaction with acetaldehyde + NADH); Corynebacterium glutamicum R [Kotrbova-Kozak 2007]
- 6.8 (for the reduction reaction with benzaldehyde); Saccharolobus solfataricus [Pennacchio 2009]
- 6.8 (oxidation of NADH); Chlamydomonas moewusii [Grondal 1983]
- 6.8 (soluble enzyme); Saccharomyces cerevisiae [Li 2008]
- 6.9-7.5 (apparent optimal pH for the benzaldehyde reduction); Saccharolobus solfataricus [Giordano 1999]
- 7; Candida sp. (in: Saccharomycetales), Zygosaccharomyces rouxii, Kluyveromyces marxianus [Yabe 1992, Vicenzi 1997, Liang 2014]
- 7 (ADH Indianapolis form 1); Homo sapiens [Bosron 1980]
- 7 (assay); Pyrococcus furiosus [Zhu 2009]
- 7 (assay at); Citrobacter sp. S-77, Gluconacetobacter diazotrophicus, Komagataeibacter medellinensis, Aminobacter aminovorans, Acetobacter senegalensis, Komagataeibacter xylinus [Tsuji 2016b, Shah 2018]
- 7 (free enzyme, at 25°C); Saccharomyces cerevisiae [Zhao 2009]
- 7 (isoenzyme beta3,beta3); Homo sapiens [Burnell 1989]
- 7 (reduction of benzaldehyde); Sulfurisphaera tokodaii [Yanai 2009]
- 7-7.5 (and a second optimum at pH 10.0-10.5, ADH Indianapolis form 2 and 3); Homo sapiens [Bosron 1980]
- 7-7.5 (for ethanol oxidation); Euglena gracilis [Palma-Gutierrez 2008]
- 7.3 (assay at); Homo sapiens, Equus caballus [Plapp 2003, Fontaine 2002]
- 7.4 (acetaldehyde reduction of isoenzyme beta2,beta2); Homo sapiens [Yin 1984]
- 7.5 (Zn-ADH, Co-ADH, and Cu-ADH); Saccharomyces cerevisiae [Vanni 2002]
- 7.5 (and second optimum at pH 9.9); Drosophila simulans [Juan 1981]
- 7.5 (assay at); Homo sapiens, Mus musculus, Arabidopsis thaliana [Martras 2004a, Chou 2002, Staab 2008, Dumont 2018]

References:
[Fong 1991] Fong, W.P. Isolation and characterization of grass carp (Ctenopharyngodon idellus) liver alcohol dehydrogenase (1991), Comp. Biochem. Physiol. B, 98, 297-302.
[Tong 1988] Tong, W.F.; Lin, S.W. Purification and biochemical properties of rice alcohol dehydrogenase (1988), Bot. Bull. Acad. Sin., 29, 245-253.
[Herrera 1983] Herrera, E.; Zorzano, A.; Fresneda, V. Comparative kinetics of human and rat liver alcohol dehydrogenase (1983), Biochem. Soc. Trans., 11, 729-730.
[Woronick 1975] Woronick, C.L. Alcohol dehydrogenase from human liver (1975), Methods Enzymol., 41B, 369-374.
[Ditlow 1984] Ditlow, C.C.; Holmquist, B.; Morelock, M.M.; Vallee, B.L. Physical and enzymatic properties of a class II alcohol dehydrogenase isozyme of human liver: pi-ADH (1984), Biochemistry, 23, 6363-6368.
[Yin 1984] Yin, S.J.; Bosron, W.F.; Magnes, L.J.; Li, T.K. Human liver alcohol dehydrogenase: purification and kinetic characterization of the beta 2 beta 2, beta 2 beta 1, alpha beta 2, and beta 2 gamma 1 Oriental isoenzymes (1984), Biochemistry, 23, 5847-5853.
[Wagner 1984] Wagner, F.W.; Pares, X.; Holmquist, B.; Vallee, B.L. Physical and enzymatic properties of a class III isozyme of human liver alcohol dehydrogenase: chi-ADH (1984), Biochemistry, 23, 2193-2199.
[Bosron 1977] Bosron, W.F.; Li, T.K. Isolation and characterization of an anodic form of human liver alcohol dehydrogenase (1977), Biochem. Biophys. Res. Commun., 74, 85-91.
[Burnell 1989] Burnell, J.C.; Li, T.K.; Bosron, W.F. Purification and steady-state kinetic characterization of human liver beta 3 beta 3 alcohol dehydrogenase (1989), Biochemistry, 28, 6810-6815.
[Pares 1981] Pares, X.; Vallee, B.L. New human liver alcohol dehydrogenase forms with unique kinetic characteristics (1981), Biochem. Biophys. Res. Commun., 98, 122-130.
[Bosron 1980] Bosron, W.F.; Li, T.K.; Vallee, B.L. New molecular forms of human liver alcohol dehydrogenase: isolation and characterization of ADHIndianapolis (1980), Proc. Natl. Acad. Sci. USA, 77, 5784-5788.
[Bosron 1979] Bosron, W.F.; Li, T.K.; Dafeldecker, W.P.; Vallee, B.L. Human liver pig-alcohol dehydrogenase: kinetic and molecular properties (1979), Biochemistry, 18, 1101-1105.
[Dafeldecker 1981a] Dafeldecker, W.P.; Pares, X.; Vallee, B.L.; Bosron, W.F.; Li, T.K. Simian liver alcohol dehydrogenase: isolation and characterization of isoenzymes from Saimiri sciureus (1981), Biochemistry, 20, 856-861.
[Dafeldecker 1981b] Dafeldecker, W.P.; Meadow, P.E.; Pares, X.; Vallee, B.L. Simian liver alcohol dehydrogenase: isolation and characterization of isoenzymes from Macaca mulatta (1981), Biochemistry, 20, 6729-6734.
[Hoshino 1985] Hoshino, T.; Ishigura, I.; Ohta, Y. Rabbit liver alcohol dehydrogenase: purification and properties (1985), J. Biochem., 97, 1163-1172.
[Keung 1989b] Keung, W.M.; Yip, P.K. Rabbit liver alcohol dehydrogenase: isolation and characterization of class I isozymes (1989), Biochem. Biophys. Res. Commun., 158, 445-453.
[Keung 1988] Keung, W.M. A genuine organ specific alcohol dehydrogenase from hamster testes: isolation, characterization and developmental changes (1988), Biochem. Biophys. Res. Commun., 156, 38-45.
[Algar 1983] Algar, E.M.; Seeley, T.L.; Holmes, R.S. Purification and molecular properties of mouse alcohol dehydrogenase isozymes (1983), Eur. J. Biochem., 137, 139-147.
[Julia 1987] Julia, P.; Farres, J.; Pares, X. Characterization of three isoenzymes of rat alcohol dehydrogenase. Tissue distribution and physical and enzymatic properties (1987), Eur. J. Biochem., 162, 179-189.
[Bauermeister 1978] Bauermeister, A.; Sargent, J. Purification and properties of an alcohol dehydrogenase from the liver and intestinal caecum of rainbow trout (Salmo gairdnerii) (1978), Biochem. Soc. Trans., 6, 222-224.
[Nussrallah 1989] Nussrallah, B.A.; Dam, R.; Wagner, F.W. Characterization of Coturnix quail liver alcohol dehydrogenase enzymes (1989), Biochemistry, 28, 6245-6251.
[Winberg 1986] Winberg, J.O.; Hovik, R.; McKinley-McKee, J.S.; Juan, E.; Gonzalez-Duarte, R. Biochemical properties of alcohol dehydrogenase from Drosophila lebanonensis (1986), Biochem. J., 235, 481-490.
[Juan 1981] Juan, E.; Gonzalez-Duarte, R. Determination of some biochemical and structural features of alcohol dehydrogenases from Drosophila simulans and Drosophila virilis. Comparison of their properties with the Drosophila melanogaster Adhs enzyme (1981), Biochem. J., 195, 61-69.
[Rella 1987] Rella, R.; Raia, C.A.; Pensa, M.; Pisani, F.M.; Gambacorta, A.; de Rosa, M.; Rossi, M. A novel archaebacterial NAD+-dependent alcohol dehydrogenase. Purification and properties (1987), Eur. J. Biochem., 167, 475-479.
[Wills 1981] Wills, C.; Kratofil, P.; Londo, D.; Martin, T. Characterization of the two alcohol dehydrogenases of Zymomonas mobilis (1981), Arch. Biochem. Biophys., 210, 775-785.
[Kinoshita 1985] Kinoshita, S.; Kakizono, T.; Kadota, K.; Das, K.; Taguchi, H. Purification of two alcohol dehydrogenases from Zymomonas mobilis and their properties (1985), Appl. Microbiol. Biotechnol., 22, 249-254.
[Grondal 1983] Grondal, E.J.M.; Betz, A.; Kreuzberg, K. Partial purification and properties of alcohol dehydrogenase from unicellular green alga Chlamydomonas moewusii (1983), Phytochemistry, 22, 1695-1699.
[Ammendola 1992] Ammendola, S.; Raia, C.A.; Caruso, C.; Camardella, L.; D'Auria, S.; De Rosa, M.; Rossi, M. Thermostable NAD(+)-dependent alcohol dehydrogenase from Sulfolobus solfataricus: gene and protein sequence determination and relationship to other alcohol dehydrogenases (1992), Biochemistry, 31, 12514-12523.
[Tihanyi 1989] Tihanyi, K.; Talbot, B.; Brzezinski, R.; Thirion, J.P. Purification and characterization of alcohol dehydrogenase from soybean (1989), Phytochemistry, 28, 1335-1338.
[Liang 1990] Liang, Z.Q.; Hayase, F.; Nishimura, T.; Kato, H. Purification and characterization of NAD-dependent alcohol dehydrogenase and NADH-dependent 2-oxoaldehyde reductase from parsley (1990), Agric. Biol. Chem., 54, 1717-1719.
[Lai 1982] Lai, Y.K.; Chandlee, J.M.; Scandalios, J.G. Purification and characterization of three non-allelic alcohol dehydrogenase isoenzymes in maize (1982), Biochim. Biophys. Acta, 706, 9-18.
[Langston 1980] Langston, P.J.; Pace, C.N.; Hart, G.E. Wheat alcohol dehydrogenase iszymes. Purification, characterization, and gene expression (1980), Plant Physiol., 65, 518-522.
[Langston 1979] Langston, P.J.; Hart, G.E.; Pace, C.N. Purification and partial characterization of alcohol dehydrogenase from wheat (1979), Arch. Biochem. Biophys., 196, 611-618.
[Mayne 1985] Mayne, M.G.; Lea, P.J. Properties of three sets of isoenzymes of alcohol dehydrogenase isolated from barley (Hordeum vulgare) (1985), Phytochemistry, 24, 1433-1438.
[Yabe 1992] Yabe, M.; Shitara, K.; Kawashima, J.; Shinoyama, H.; Ando, A.; Fujii, T. Purification and properties of an alcohol dehydrogenase isozyme from a methanol-using yeast, Candida sp. N-16 (1992), Biosci. Biotechnol. Biochem., 56, 338-339.
[Rudge 1986] Rudge, J.; Bickerstaff, G.F. Purification and properties of an alcohol dehydrogenase from Sporotrichum pulverulentum (1986), Enzyme Microb. Technol., 8, 120-124.
[Drewke 1988] Drewke, C.; Ciriacy, M. Overexpression, purification and properties of alcohol dehydrogenase IV from Saccharomyces cerevisiae (1988), Biochim. Biophys. Acta, 950, 54-60.
[Keung 1996] Keung, W.M. Isolation and characterization of three alcohol dehydrogenase isozymes from Syrian golden hamster (1996), Alcohol. Clin. Exp. Res., 20, 213-220.
[Yin 1990] Yin, S.J.; Wang, M.F.; Liao, C.S.; Chen, C.M.; Wu, C.W. Identification of a human stomach alcohol dehydrogenase with distinctive kinetic properties (1990), Biochem. Int., 22, 829-835.
[Hensgens 1993] Hensgens, C.M.H.; Vonck, J.; van Beeumen, J.; Bruggen, E.F.J.; Hansen, T.A. Purification and characterization of an oxygen-labile, NAD-dependent alcohol dehydrogenase from Desulfovibrio gigas (1993), J. Bacteriol., 175, 2859-2863.
[Martras 2004a] Martras, S.; Alvarez, R.; Gallego, O.; Dominguez, M.; de Lera, A.R.; Farres, J.; Pares, X. Kinetics of human alcohol dehydrogenase with ring-oxidized retinoids: effect of Tween 80 (2004), Arch. Biochem. Biophys., 430, 210-217.
[Stroemberg 2004] Stroemberg, P.; Svensson, S.; Berst, K.B.; Plapp, B.V.; Höög, J.O. Enzymatic mechanism of low-activity mouse alcohol dehydrogenase 2 (2004), Biochemistry, 43, 1323-1328.
[Chinnawirotpisan 2003] Chinnawirotpisan, P.; Matsushita, K.; Toyama, H.; Adachi, O.; Limtong, S.; Theeragool, G. Purification and characterization of two NAD-dependent alcohol dehydrogenases (ADHs) induced in the quinoprotein ADH-deficient mutant of Acetobacter pasteurianus SKU1108 (2003), Biosci. Biotechnol. Biochem., 67, 958-965.
[Kosjek 2004] Kosjek, B.; Stampfer, W.; Pogorevc, M.; Goessler, W.; Faber, K.; Kroutil, W. Purification and characterization of a chemotolerant alcohol dehydrogenase applicable to coupled redox reactions (2004), Biotechnol. Bioeng., 86, 55-62.
[Stroemberg 2002] Stroemberg, P.; Svensson, S.; Hedberg, J.J.; Nordling, E.; Hoog, J.O. Identification and characterisation of two allelic forms of human alcohol dehydrogenase 2 (2002), Cell. Mol. Life Sci., 59, 552-559.
[Plapp 2003] Plapp, B.V.; Berst, K.B. Specificity of human alcohol dehydrogenase 1C*2 (gamma2gamma2) for steroids and simulation of the uncompetitive inhibition of ethanol metabolism (2003), Chem. Biol. Interact., 143-144, 183-193.
[Fontaine 2002] Fontaine, F.R.; Dunlop, R.A.; Petersen, D.R.; Burcham, P.C. Oxidative bioactivation of crotyl alcohol to the toxic endogenous aldehyde crotonaldehyde: association of protein carbonylation with toxicity in mouse hepatocytes (2002), Chem. Res. Toxicol., 15, 1051-1058.
[Yoon 2002] Yoon, S.Y.; Noh, H.S.; Kim, E.H.; Kong, K.H. The highly stable alcohol dehydrogenase of Thermomicrobium roseum: purification and molecular characterization (2002), Comp. Biochem. Physiol. B, 132, 415-422.
[Martras 2004b] Martras, S.; Alvarez, R.; Martinez, S.E.; Torres, D.; Gallego, O.; Duester, G.; Farres, J.; de Lera, A.R.; Pares, X. The specificity of alcohol dehydrogenase with cis-retinoids. Activity with 11-cis-retinol and localization in retina (2004), Eur. J. Biochem., 271, 1660-1670.
[Vanni 2002] Vanni, A.; Anfossi, L.; Pessione, E.; Giovannoli, C. Catalytic and spectroscopic characterisation of a copper-substituted alcohol dehydrogenase from yeast (2002), Int. J. Biol. Macromol., 30, 41-45.
[Chou 2002] Chou, C.F.; Lai, C.L.; Chang, Y.C.; Duester, G.; Yin, S.J. Kinetic mechanism of human class IV alcohol dehydrogenase functioning as retinol dehydrogenase (2002), J. Biol. Chem., 277, 25209-25216.
[Avila 2002] Avila, E.E.; Martinez-Alcaraz, E.R.; Barbosa-Sabanero, G.; Rivera-Baron, E.I.; Arias-Negrete, S.; Zazueta-Sandoval, R. Subcellular localization of the NAD+-dependent alcohol dehydrogenase in Entamoeba histolytica trophozoites (2002), J. Parasitol., 88, 217-222.
[Koumanov 2003] Koumanov, A.; Benach, J.; Atrian, S.; Gonzalez-Duarte, R.; Karshikoff, A.; Ladenstein, R. The catalytic mechanism of Drosophila alcohol dehydrogenase: evidence for a proton relay modulated by the coupled ionization of the active site lysine/tyrosine pair and a NAD+ ribose OH switch (2003), Proteins, 51, 289-298.
[Kragl 1996] Kragl, U.; Kruse, W.; Hummel, W.; Wandrey, C. Enzyme engineering aspects of biocatalysis: Cofactor regeneration as example (1996), Biotechnol. Bioeng., 52, 309-319.
[Vicenzi 1997] Vicenzi, J.T.; Zmijewski, M.J.; Reinhard, M.R.; Landen, B.E.; Muth, W.L.; Marler, P.G. Large-scale stereoselective enzymatic ketone reduction with in-situ product removal via polymeric adsorbent resins (1997), Enzyme Microb. Technol., 20, 494-499.
[Sit 1990] Sit, S.Y.; Parker, R.A.; Motoc, I.; Han, W.; Balasubramanian, N. Synthesis, biological profile, and quantitative structure-activity relationship of a series of novel 3-hydroxy-3-methylglutaryl coenzyme A reductase inhibitors (1990), J. Med. Chem., 33, 2982-2999.
[Blacklock 1993] Blacklock, T.J.; Sohar, P.; Butcher, J.W.; Lamanec, T.; Grabowski, E.J.J. An enantioselective synthesis of the topically-active carbonic anhydrase inhibitor MK-0507:5,6-dihydro-(s)-4-(ethylamino)-(s)-6-mehtyl-4H-thieno[2,3-beta]thiopyran-2-sulfonamide 7,7-dioxide hydrochloride (1993), J. Org. Chem., 58, 1672-1679.
[Inoue 2005] Inoue, K.; Makino, Y.; Itoh, N. Purification and characterization of a novel alcohol dehydrogenase from Leifsonia sp. strain S749: a promising biocatalyst for an asymmetric hydrogen transfer bioreduction (2005), Appl. Environ. Microbiol., 71, 3633-3641.
[Machielsen 2006] Machielsen, R.; Uria, A.R.; Kengen, S.W.; van der Oost, J. Production and characterization of a thermostable alcohol dehydrogenase that belongs to the aldo-keto reductase uperfamily (2006), Appl. Environ. Microbiol., 72, 233-238.
[Kazuoka 2007] Kazuoka, T.; Oikawa, T.; Muraoka, I.; Kuroda, S.; Soda, K. A cold-active and thermostable alcohol dehydrogenase of a psychrotorelant from Antarctic seawater, Flavobacterium frigidimaris KUC-1 (2007), Extremophiles, 11, 257-267.
[Koutsompogeras 2006] Koutsompogeras, P.; Kyriacou, A.; Zabetakis, I. Characterizing NAD-dependent alcohol dehydrogenase enzymes of Methylobacterium extorquens and strawberry (Fragaria x ananassa cv. Elsanta) (2006), J. Agric. Food Chem., 54, 235-242.
[Hirano 2005] Hirano, J.; Miyamoto, K.; Ohta, H. Purification and characterization of the alcohol dehydrogenase with a broad substrate specificity originated from 2-phenylethanol-assimilating Brevibacterium sp. KU 1309 (2005), J. Biosci. Bioeng., 100, 318-322.
[Giordano 1999] Giordano, A.; Cannio, R.; La Cara, F.; Bartolucci, S.; Rossi, M.; Raia, C.A. Asn249Tyr substitution at the coenzyme binding domain activates Sulfolobus solfataricus alcohol dehydrogenase and increases its thermal stability. (1999), Biochemistry, 38, 3043-3054.
[Tasaki 2006] Tasaki, Y.; Yoshikawa, H.; Tamura, H. Isolation and characterization of an alcohol dehydrogenase gene from the octylphenol polyethoxylate degrader Pseudomonas putida S-5 (2006), Biosci. Biotechnol. Biochem., 70, 1855-1863.
[Nie 2007] Nie, Y.; Xu, Y.; Mu, X.Q.; Wang, H.Y.; Yang, M.; Xiao, R. Purification, characterization, gene cloning, and expression of a novel alcohol dehydrogenase with anti-prelog stereospecificity from Candida parapsilosis (2007), Appl. Environ. Microbiol., 73, 3759-3764.
[Kotrbova-Kozak 2007] Kotrbova-Kozak, A.; Kotrba, P.; Inui, M.; Sajdok, J.; Yukawa, H. Transcriptionally regulated adhA gene encodes alcohol dehydrogenase required for ethanol and n-propanol utilization in Corynebacterium glutamicum R (2007), Appl. Microbiol. Biotechnol., 76, 1347-1356.
[Li 2008] Li, G.Y.; Huang, K.L.; Jiang, Y.R.; Yang, D.L.; Ding, P. Preparation and characterization of Saccharomyces cerevisiae alcohol dehydrogenase immobilized on magnetic nanoparticles (2008), Int. J. Biol. Macromol., 42, 405-412.
[Yamada-Onodera 2007] Yamada-Onodera, K.; Fukui, M.; Tani, Y. Purification and characterization of alcohol dehydrogenase reducing N-benzyl-3-pyrrolidinone from Geotrichum capitatum (2007), J. Biosci. Bioeng., 103, 174-178.
[Kizaki 2008] Kizaki, N.; Yasohara, Y.; Nagashima, N.; Hasegawa, J. Characterization of novel alcohol dehydrogenase of Devosia riboflavina involved in stereoselective reduction of 3-pyrrolidinone derivatives (2008), J. Mol. Catal. B, 51, 73-80.
[Zhao 2009] Zhao, Q.; Hou, Y.; Gong, G.H.; Yu, M.A.; Jiang, L.; Liao, F. Characterization of alcohol dehydrogenase from permeabilized brewers yeast cells immobilized on the derived attapulgite nanofibers (2009), Appl. Biochem. Biotechnol., 160, 2287-2299.
[Hoellrigl 2008] Hoellrigl, V.; Hollmann, F.; Kleeb, A.C.; Buehler, K.; Schmid, A. TADH, the thermostable alcohol dehydrogenase from Thermus sp. ATN1: a versatile new biocatalyst for organic synthesis (2008), Appl. Microbiol. Biotechnol., 81, 263-273.
[Staab 2008] Staab, C.A.; Hellgren, M.; Hoeoeg, J.O. Medium- and short-chain dehydrogenase/reductase gene and protein families: Dual functions of alcohol dehydrogenase 3: implications with focus on formaldehyde dehydrogenase and S-nitrosoglutathione reductase activities (2008), Cell. Mol. Life Sci., 65, 3950-3960.
[Pennacchio 2009] Pennacchio, A.; Esposito, L.; Zagari, A.; Rossi, M.; Raia, C.A. Role of Tryptophan 95 in substrate specificity and structural stability of Sulfolobus solfataricus alcohol dehydrogenase (2009), Extremophiles, 13, 751-761.
[Palma-Gutierrez 2008] Palma-Gutierrez, H.; Rodriguez-Zavala, J.; Jasso-Chavez, R.; Moreno-Sanchez, R.; Saavedra, E. Gene cloning and biochemical characterization of an alcohol dehydrogenase from Euglena gracilis (2008), J. Eukaryot. Microbiol., 55, 554-561.
[Marino-Marmolejo 2009] Marino-Marmolejo, E.N.; De Leon-Rodriguez, A.; de la Rosa, A.P.; Santos, L. Heterologous expression and characterization of an alcohol dehydrogenase from the archeon Thermoplasma acidophilum (2009), Mol. Biotechnol., 42, 61-67.
[Yanai 2009] Yanai, H.; Doi, K.; Ohshima, T. Sulfolobus tokodaii ST0053 produces a novel thermostable, NAD-dependent medium-chain alcohol dehydrogenase (2009), Appl. Environ. Microbiol., 75, 1758-1763.
[Pennacchio 2013a] Pennacchio, A.; Sannino, V.; Sorrentino, G.; Rossi, M.; Raia, C.A.; Esposito, L. Biochemical and structural characterization of recombinant short-chain NAD(H)-dependent dehydrogenase/reductase from Sulfolobus acidocaldarius highly enantioselective on diaryl diketone benzil (2013), Appl. Microbiol. Biotechnol., 97, 3949-3964.
[Pennacchio 2010a] Pennacchio, A.; Giordano, A.; Pucci, B.; Rossi, M.; Raia, C.A. Biochemical characterization of a recombinant short-chain NAD(H)-dependent dehydrogenase/reductase from Sulfolobus acidocaldarius (2010), Extremophiles, 14, 193-204.
[Suwannarangsee 2012] Suwannarangsee, S.; Kim, S.; Kim, O.C.; Oh, D.B.; Seo, J.W.; Kim, C.H.; Rhee, S.K.; Kang, H.A.; Chulalaksananukul, W.; Kwon, O. Characterization of alcohol dehydrogenase 3 of the thermotolerant methylotrophic yeast Hansenula polymorpha (2012), Appl. Microbiol. Biotechnol., 96, 697-709.
[Elleuche 2013] Elleuche, S.; Fodor, K.; Klippel, B.; von der Heyde, A.; Wilmanns, M.; Antranikian, G. Structural and biochemical characterisation of a NAD+-dependent alcohol dehydrogenase from Oenococcus oeni as a new model molecule for industrial biotechnology applications (2013), Appl. Microbiol. Biotechnol., 97, 8963-8975.
[Kawano 2011] Kawano, S.; Yano, M.; Hasegawa, J.; Yasohara, Y. Purification and characterization of an NADH-dependent alcohol dehydrogenase from Candida maris for the synthesis of optically active 1-(pyridyl)ethanol derivatives (2011), Biosci. Biotechnol. Biochem., 75, 1055-1060.
[Zhou 2013] Zhou, S.; Zhang, S.C.; Lai, D.Y.; Zhang, S.L.; Chen, Z.M. Biocatalytic characterization of a short-chain alcohol dehydrogenase with broad substrate specificity from thermophilic Carboxydothermus hydrogenoformans (2013), Biotechnol. Lett., 35, 359-365.
[Kube 2006] Kube, J.; Brokamp, C.; Machielsen, R.; van der Oost, J.; Maerkl, H. Influence of temperature on the production of an archaeal thermoactive alcohol dehydrogenase from Pyrococcus furiosus with recombinant Escherichia coli (2006), Extremophiles, 10, 221-227.
[Giersberg 2012] Giersberg, M.; Degelmann, A.; Bode, R.; Piontek, M.; Kunze, G. Production of a thermostable alcohol dehydrogenase from Rhodococcus ruber in three different yeast species using the Xplor2 transformation/expression platform (2012), J. Ind. Microbiol. Biotechnol., 39, 1385-1396.
[Timpson 2012] Timpson, L.M.; Liliensiek, A.K.; Alsafadi, D.; Cassidy, J.; Sharkeym M.A.; Liddell, S.; Allers, T.; Paradisi, F. A comparison of two novel alcohol dehydrogenase enzymes (ADH1 and ADH2) from the extreme halophile Haloferax volcanii (2012), Appl. Microbiol. Biotechnol., 97, 195-203.
[Hirakawa 2004] Hirakawa, H.; Kamiya, N.; Kawarabayashi, Y.; Nagamune, T. Properties of an alcohol dehydrogenase from the hyperthermophilic archaeon Aeropyrum pernix K1 (2004), J. Biosci. Bioeng., 97, 202-206.
[Extance 2013] Extance, J.; Crennell, S.J.; Eley, K.; Cripps, R.; Hough, D.W.; Danson, M.J. Structure of a bifunctional alcohol dehydrogenase involved in bioethanol generation in Geobacillus thermoglucosidasius (2013), Acta Crystallogr. Sect. D, 69, 2104-2115.
[Wu 2013] Wu, X.; Zhang, C.; Orita, I.; Imanaka, T.; Fukui, T.; Xing, X.H. Thermostable alcohol dehydrogenase from Thermococcus kodakarensis KOD1 for enantioselective bioconversion of aromatic secondary alcohols (2013), Appl. Environ. Microbiol., 79, 2209-2217.
[Ying 2014] Ying, X.; Wang, Y.; Xiong, B.; Wu, T.; Xie, L.; Yu, M.; Wang, Z. Characterization of an allylic/benzyl alcohol dehydrogenase from Yokenella sp. strain WZY002, an organism potentially useful for the synthesis of alpha,beta-unsaturated alcohols from allylic aldehydes and ketones (2014), Appl. Environ. Microbiol., 80, 2399-2409.
[Liang 2014] Liang, J.J.; Zhang, M.L.; Ding, M.; Mai, Z.M.; Wu, S.X.; Du, Y.; Feng, J.X. Alcohol dehydrogenases from Kluyveromyces marxianus: heterologous expression in Escherichia coli and biochemical characterization (2014), BMC Biotechnol., 14, 45.
[Willies 2010] Willies, S.; Isupov, M.; Littlechild, J. Thermophilic enzymes and their applications in biocatalysis: a robust aldo-keto reductase (2010), Environ. Technol., 31, 1159-1167.
[Guagliardi 1996] Guagliardi, A.; Martino, M.; Iaccarino, I.; De Rosa, M.; Rossi, M.; Bartolucci, S. Purification and characterization of the alcohol dehydrogenase from a novel strain of Bacillus stearothermophilus growing at 70°C (1996), Int. J. Biochem. Cell Biol., 28, 239-246.
[Tsuji 2016a] Tsuji, K.; Yoon, K.S.; Ogo, S. Biochemical characterization of a bifunctional acetaldehyde-alcohol dehydrogenase purified from a facultative anaerobic bacterium Citrobacter sp. S-77 (2016), J. Biosci. Bioeng., 121, 253-258.
[Atteia 2003] Atteia, A.; van Lis, R.; Mendoza-Hernández, G.; Henze, K.; Martin, W.; Riveros-Rosas, H.; González-Halphen, D. Bifunctional aldehyde/alcohol dehydrogenase (ADHE) in chlorophyte algal mitochondria (2003), Plant Mol. Biol., 53, 175-188.
[Cheng 2013] Cheng, F.; Hu, T.; An, Y.; Huang, J.; Xu, Y. Purification and enzymatic characterization of alcohol dehydrogenase from Arabidopsis thaliana (2013), Protein Expr. Purif., 90, 74-77.
[Wang 2017] Wang, H.; Xiao, D.; Zhou, C.; Wang, L.; Wu, L.; Lu, Y.; Xiang, Q.; Zhao, K.; Li, X.; Ma, M. YLL056C from Saccharomyces cerevisiae encodes a novel protein with aldehyde reductase activity (2017), Appl. Microbiol. Biotechnol., 101, 4507-4520.
[Ashraf 2017a] Ashraf, R.; Rashid, N.; Kanai, T.; Imanaka, T.; Akhtar, M. Pcal_1311, an alcohol dehydrogenase homologue from Pyrobaculum calidifontis, displays NADH-dependent high aldehyde reductase activity (2017), Extremophiles, 21, 1101-1110.
[Tsuji 2016b] Tsuji, K.; Yoon, K.S.; Ogo, S. Biochemical characterization of a bifunctional acetaldehyde-alcohol dehydrogenase purified from a facultative anaerobic bacterium Citrobacter sp. S-77 (2016), J. Biosci. Bioeng., 121, 253-258 .
[Abdallah 2018] Abdallah, W.; Solanki, K.; Banta, S. Insertion of a calcium-responsive beta-roll domain into a thermostable alcohol dehydrogenase enables tunable control over cofactor selectivity (2018), ACS Catal., 8, 1602-1613 .
[Campbell 2010] Campbell, E.; Wheeldon, I.; Banta, S. Broadening the cofactor specificity of a thermostable alcohol dehydrogenase using rational protein design introduces novel kinetic transient behavior (2010), Biotechnol. Bioeng., 107, 763-774 .
[Zhu 2009] Zhu, D.; Hyatt, B.; Hua, L. Enzymatic hydrogen transfer reduction of alpha-chloro aromatic ketones catalyzed by a hyperthermophilic alcohol dehydrogenase (2009), J. Mol. Catal. B, 56, 272-276 .
[Zhu 2006] Zhu, D.; Malik, H.; Hua, L. Asymmetric ketone reduction by a hyperthermophilic alcohol dehydrogenase. The substrate specificity, enantioselectivity and tolerance of organic solvents (2006), Tetrahedron Asymmetry, 17, 3010-3014 .
[Dumont 2018] Dumont, S.; Bykova, N.V.; Khaou, A.; Besserour, Y.; Dorval, M.; Rivoal, J. Arabidopsis thaliana alcohol dehydrogenase is differently affected by several redox modifications (2018), PLoS ONE, 13, e0204530 .
[Shah 2018] Shah, S.; Agera, R.; Sharma, P.; Sunder, A.; Bajwa, H.; James, H.; Gaikaiwari, R.; Wangikar, P. Development of biotransformation process for asymmetric reduction with novel anti-Prelog NADH-dependent alcohol dehydrogenases (2018), Process Biochem., 70, 71-78 .
[Van Lis 2017] Van Lis, R.; Popek, M.; Coute, Y.; Kosta, A.; Drapier, D.; Nitschke, W.; Atteia, A. Concerted up-regulation of aldehyde/alcohol dehydrogenase (ADHE) and starch in Chlamydomonas reinhardtii increases survival under dark anoxia (2017), J. Biol. Chem., 292, 2395-2410 .
[Ouyang 2021] Ouyang, Y.; Li, Q.; Kuang, X.; Wang, H.; Wu, J.; Ayepa, E.; Chen, H.; Abrha, G.; Zhang, Z.; Li, X.; Ma, M. YMR152W from Saccharomyces cerevisiae encoding a novel aldehyde reductase for detoxification of aldehydes derived from lignocellulosic biomass (2021), J. Biosci. Bioeng., 131, 39-46 .